Relations of Homo sapiens LAPTM4A in Comparative Toxicogenomics Database, through Pathway Commons

LAPTM4A is affected by N(alpha)-methyl-L-tryptophan [PMID 31054353]; atrazine [PMID 22378314]; benzo[a]pyrene [PMID 27901495]; bisphenol A [PMID 25181051, 30903817]; doxorubicin [PMID 29803840]; ozone [PMID 35430440]; potassium dichromate [PMID 23718831]; sodium arsenite [PMID 28589171]; valproic acid [PMID 25979313].